MNXR178654: TRANS-RXN0-181.cp

Reaction: POLYPEPTIDE [side 1] = POLYPEPTIDE [side 2]
Mass and charge balanced. Transport between compartments.
Compounds:
- POLYPEPTIDE (MNXM733331; seedM:cpd27803)

The same reaction in each source database:
- ModelSEED rxn29109 (TRANS-RXN0-181.cp): POLYPEPTIDE [inside] = POLYPEPTIDE [outside]
